RPL29: innate immunity interactions
Curated in InnateDB. Organism: Homo sapiens.

RNF2 (RING1B) physically associates with RPL29 (physical association). anti bait coimmunoprecipitation, epithelial cell, prostate gland, PMID 24457600